TAB1 (Homo sapiens): relations recorded in PhosphoSitePlus

TAB1 has its phosphorylation controlled by MAP3K7 [PMID 22216226]; MAPK1 [PMID 14592977, 16845370, 18021073, 19393267, 22216226, 22307082 and 3 more]; MAPK14 [PMID 14592977, 15590691, 16845370, 18021073, 19076070, 19393267 and 5 more]; MAPK3 [PMID 14592977, 16845370, 18021073, 19393267, 22216226, 22307082 and 3 more]; MAPK8 [PMID 14592977, 16845370, 18021073, 19393267, 22216226, 22307082 and 3 more]; MAPK9 [PMID 14592977, 16845370, 18021073, 19393267, 22216226, 22307082 and 3 more].
TAB1 has its state changed by MAPK14 [PMID 8638164, 11460167, 14592977, 15590691, 16845370, 18021073 and 7 more].